aspartate 1-decarboxylase
EC 4.1.1.11
Class: Lyases > Carbon-carbon lyases > Carboxy-lyases
Systematic name: L-aspartate 1-carboxy-lyase (beta-alanine-forming)
Also called: aspartate alpha-decarboxylase; L-aspartate alpha-decarboxylase; aspartic alpha-decarboxylase; L-aspartate 1-carboxy-lyase

## Reaction
* L-aspartate = beta-alanine + CO2

## Reactions in KEGG
* L-Aspartate <=> beta-Alanine + CO2 (R00489)

## Substrates
* L-aspartate

## Products
* beta-alanine; CO2

## Pathways
* beta-Alanine metabolism (map00410)
* Pantothenate and CoA biosynthesis (map00770)
* Metabolic pathways (map01100)
* Biosynthesis of secondary metabolites (map01110)

## Comment
* The Escherichia coli enzyme contains a pyruvoyl group.

## Orthologs
* sulfinoalanine decarboxylase / aspartate 1-decarboxylase (GADL1, CSAD, K18966): human GADL1, CSAD
* aspartate 1-decarboxylase (panP, K24264)
* tyrosine decarboxylase / aspartate 1-decarboxylase (mfnA, adc, K18933)
* aspartate 1-decarboxylase (panD, K01579): E. coli panD

## History
* EC 4.1.1.11 created 1961, deleted 1972, reinstated 1984

## References
* Williamson JM and Brown GM. Purification and properties of L-Aspartate-alpha-decarboxylase, an enzyme that catalyzes the formation of beta-alanine in Escherichia coli. J Biol Chem 254:8074-82 (1979) PMID:381298
